Regulon: BirA regulon
Species: Marinobacter aqueolei
Database: RegPrecise 3
Biological process: Biotin biosynthesis
Effector: Biotin
Regulator family: BirA
Regulator locus tag: Maqu_0702
Regulog: BirA - Oceanospirillales/Alteromonadales
Regulator type: Transcription factor
Regulation mode: repressor
Size: 5 genes in 2 operons
Method: comparative genomics reconstruction; positions are relative to the first gene's start codon

Regulated operons:
- COG1040. Sites: CTGTTAACC-(14)-GGTTTACGG at -42 (score 7.5); CTGTCAACC-(14)-GGTTAACAG at 21 (score 8.1). Genes: COG1040 (Maqu_2757): Competence protein F homolog, phosphoribosyltransferase domain.
- bioB-Maqu_2755-bioC-bioD. Sites: CTGTTAACC-(14)-GGTTGACAG at -104 (score 8.1); CCGTAAACC-(14)-GGTTAACAG at -41 (score 7.5). Genes: bioB (Maqu_2756): Biotin synthase (EC 2.8.1.6); Maqu_2755: 8-amino-7-oxononanoate synthase (EC 2.3.1.47); bioC (Maqu_2754): Biotin synthesis protein BioC; bioD (Maqu_2753): Dethiobiotin synthetase (EC 6.3.3.3).
